A lipid-related gene of Danio rerio (LIPID MAPS Proteome Database).

Similarity: Belongs to the calycin superfamily. Fatty-acid binding protein (FABP) family.
GO function: lipid binding (IEA); transporter activity (IEA)
Domains: Calycin; Calycin-like; Cytosolic fatty-acid binding; Lipocalin/cytosolic fatty-acid binding domain

This is fabp2, fatty acid binding protein 2, intestinal (Danio rerio).